Biosynthesis of N-acyl lysine, N-acyl ornithine in Pseudomonas aeruginosa LESB58

Organism: Pseudomonas aeruginosa LESB58 (NCBI taxon 557722)
Biosynthetic class: other
Locus: FM209186.1, positions 5212495-5214026
Annotation: completeness unknown, quality questionable.

Compounds
- N-acyl lysine: C21H45N2O3+, 373.6000 Da; SMILES OCC(CCC[NH3+])NC(CC(O)CCCCCCCCCCCCC)=O; structure evidence: MS/MS [doi:10.1038/nature23874]
- N-acyl ornithine: C23H49N2O3+, 401.3700 Da; SMILES OCC(CCCCC[NH3+])NC(CC(O)CCCCCCCCCCCCC)=O; structure evidence: MS/MS [doi:10.1038/nature23874]

Genes, in cluster order
- PLES_47281 (CAW29482.1; 251 aa, + strand): putative hemolysin
- PLES_47291 (CAW29483.1; 258 aa, + strand): probable acyltransferase. predicted role: biosynthetic, additional

References: PMID 28854168, doi:10.1038/nature23874